MNXR168872: acyl-CoA (8-3)-desaturase

Reaction: 2 Fe(II)-[cytochrome b5] + (8Z,11Z,14Z,17Z)-eicosatetraenoyl-CoA + O2 = 2 Fe(III)-[cytochrome b5] + (5Z,8Z,11Z,14Z,17Z)-eicosapentaenoyl-CoA + 2 H2O
Not balanced or not checked.
Compounds:
- Fe(II)-[cytochrome b5] (MNXM1090125; rheaG:10438)
- (8Z,11Z,14Z,17Z)-eicosatetraenoyl-CoA (MNXM1104574; chebi:74265), C41H62N7O17P3S, charge -4, SMILES CC/C=C\C/C=C\C/C=C\C/C=C\CCCCCCC(=O)SCCNC(=O)CCNC(=O)[C@H](O)C(C)(C)COP(=O)([O-])OP(=O)([O-])OC[C@H]1O[C@@H](N2C=NC3=C2N=CN=C3N)[C@H](O)[C@@H]1OP(=O)([O-])[O-]
- O2 (MNXM735438; chebi:15379), O2, charge 0, SMILES O=O
- Fe(III)-[cytochrome b5] (MNXM1090126; rheaG:10439)
- (5Z,8Z,11Z,14Z,17Z)-eicosapentaenoyl-CoA (MNXM1105681; chebi:73862), C41H60N7O17P3S, charge -4, SMILES CC/C=C\C/C=C\C/C=C\C/C=C\C/C=C\CCCC(=O)SCCNC(=O)CCNC(=O)[C@H](O)C(C)(C)COP(=O)([O-])OP(=O)([O-])OC[C@H]1O[C@@H](N2C=NC3=C2N=CN=C3N)[C@H](O)[C@@H]1OP(=O)([O-])[O-]
- H2O (WATER; mnx:WATER), H2O, charge 0, SMILES [H]O[H]
EC numbers: 1.14.19.44 (acyl-CoA (8-3)-desaturase)

The same reaction in each source database:
- Rhea 46420: (8Z,11Z,14Z,17Z)-eicosatetraenoyl-CoA + 2 Fe(II)-[cytochrome b5] + O2 + 2 H(+) = (5Z,8Z,11Z,14Z,17Z)-eicosapentaenoyl-CoA + 2 Fe(III)-[cytochrome b5] + 2 H2O
